Regulon: NagQ regulon
Species: Silicibacter TM1040
Database: RegPrecise 3
Biological process: N-acetylglucosamine utilization
Effector: N-acetylglucosamine
Regulator family: GntR/Others
Regulator locus tag: TM1040_3150
Regulog: NagQ - Rhodobacterales
Regulator type: Transcription factor
Regulation mode: repressor
Size: 10 genes in 2 operons
Method: comparative genomics reconstruction; positions are relative to the first gene's start codon

Regulated operons:
Operon murQ-nagT-nagU-nagV-nagD-nagW
  Site: AATACCATTACGATACCA at -211 (score -1.8)
  murQ (TM1040_3152): N-acetylmuramic acid 6-phosphate etherase (EC 4.2.-.-)
  nagT (TM1040_3153): N-Acetyl-D-glucosamine ABC transport system, sugar-binding protein
  nagU (TM1040_3154): N-Acetyl-D-glucosamine ABC transport system, permease protein 1
  nagV (TM1040_3155): N-Acetyl-D-glucosamine ABC transport system, permease protein 2
  nagD (TM1040_3156): Hypothetical oxidoreductase related to N-acetylglucosamine utilization
  nagW (TM1040_3157): N-Acetyl-D-glucosamine ABC transport system ATP-binding protein
Operon nagK-nagQ-nagB2-nagA
  Site: TGGTATCGTAATGGTATT at -21 (score 5.7)
  nagK (TM1040_3151): N-acetylglucosamine kinase of eukaryotic type (EC 2.7.1.59)
  nagQ (TM1040_3150): Transcriptional regulator of N-Acetylglucosamine utilization, GntR family
  nagB2 (TM1040_3149): Glucosamine-6-phosphate deaminase [isomerizing], alternative (EC 3.5.99.6)
  nagA (TM1040_3148): N-acetylglucosamine-6-phosphate deacetylase (EC 3.5.1.25)
